MNXR129962: pyranose oxidase

Reaction: 2-Dehydro-D-glucose + 2,6-Dimethyl-1,4-benzenediol = D-glucose + 2,6-Dimethyl-1,4-benzoquinone
Mass and charge balanced.
Compounds:
- 2-Dehydro-D-glucose (MNXM1104378; keggC:C02779), C6H10O6, charge 0, SMILES O=C1[C@H](O)O[C@H](CO)[C@@H](O)[C@@H]1O
- 2,6-Dimethyl-1,4-benzenediol (MNXM116496; chebi:179263), C8H10O2, charge 0, SMILES CC1=CC(O)=CC(C)=C1O
- D-glucose (MNXM1364061; chebi:4167), C6H12O6, charge 0, SMILES OC[C@H]1OC(O)[C@H](O)[C@@H](O)[C@@H]1O
- 2,6-Dimethyl-1,4-benzoquinone (MNXM165651; sabiorkM:25654), C8H8O2, charge 0, SMILES CC1=CC(=O)C=C(C)C1=O
EC numbers: 1.1.3.10 (pyranose oxidase)

The same reaction in each source database:
- SABIO-RK 10701: D-Glucose + 2,6-Dimethyl-1,4-benzoquinone = 2-Dehydro-D-glucose + 2,6-Dimethylhydroquinone
